Molecular pathways of the activation of TAAR1 at a DA synapse
The Role of Trace Amine-Associated Receptor 1 (TAAR1) in the Pathophysiology and Treatment of Depression. Wei Guan, et al. Curr Neuropharmacol. 2025 Jun 23;24(3). PMC13084765, F3

The molecular pathways of the activation of TAAR1 at a DA synapse. Endogenous TAs activate TAAR1, resulting in AC activation and downstream stimulation of PKA/PKC. In the postsynaptic domain, TAAR1 counteracts the normal effects of D2R activation. TAAR1 signals via a G protein-independent, βArr2 pathway involving the protein kinase B (AKT)/ GSK-3β signalling cascade. Heterodimerization of TAAR1 prevents βArr2 recruitment and blocks GSK3β activity [52, 53]. Furthermore, TAAR1 activates G protein-coupled inwardly rectifying potassium channels, leading to an outwards K current [29, 44]. The figure was adapted from Halff et al. [49] and generated using BioRender (Agreement number: UF27UVYSDL). AC, adenylyl cyclase; TAAR1, trace amine-associated receptor 1; TAs, trace amines; PKA, protein kinase A; PKC, protein kinase C; βArr2, β-arrestin2-dependent; GSK-3, glycogen synthase kinase 3; VMAT2, vesicular monoamine transporter 2
